Ppp1r15b: innate immunity interactions
Curated in InnateDB. Organism: Mus musculus.

- Stat4 interacts with Ppp1r15b (transcriptional regulation; Ppp1r15b dna). chromatin immunoprecipitation array, T cell, PMID 19710469